Pathway: 7-cyano-7-deazaguanine biosynthesis
Organism: Pseudomonas fluorescens (strain ATCC BAA-477 / NRRL B-23932 / Pf-5)

Class: Purine metabolism

Member: 7-cyano-7-deazaguanine synthase 1, gene queC1 (PFL_4754), UniProt Q4K7E8, EC 6.3.4.20
  7-carboxy-7-carbaguanine + NH4(+) + 2 ATP => 7-cyano-7-carbaguanine + 2 AMP + 2 diphosphate + 2 H(+) [RHEA:27982]
  7-carboxy-7-carbaguanine + ATP + H(+) => 7-carboxyadenylyl-7-carbaguanine + diphosphate [RHEA:85175]
  7-carboxyadenylyl-7-carbaguanine + NH4(+) => 7-amido-7-carbaguanine + AMP + 2 H(+) [RHEA:85179]
  7-amido-7-carbaguanine + ATP => 7-iminomethyladenylyl-7-carbaguanine + diphosphate [RHEA:85183]
  7-iminomethyladenylyl-7-carbaguanine => 7-cyano-7-carbaguanine + AMP + H(+) [RHEA:85187]
  Cofactors: Zn(2+)
  Function: Catalyzes the ATP-dependent conversion of 7-carboxy-7-deazaguanine (CDG) to 7-cyano-7-deazaguanine (preQ(0)).
  Evidence for the pathway: by sequence model
Member: 7-cyano-7-deazaguanine synthase 2, gene queC2 (PFL_5031), UniProt Q4K6M3, EC 6.3.4.20
  7-carboxy-7-carbaguanine + NH4(+) + 2 ATP => 7-cyano-7-carbaguanine + 2 AMP + 2 diphosphate + 2 H(+) [RHEA:27982]
  7-carboxy-7-carbaguanine + ATP + H(+) => 7-carboxyadenylyl-7-carbaguanine + diphosphate [RHEA:85175]
  7-carboxyadenylyl-7-carbaguanine + NH4(+) => 7-amido-7-carbaguanine + AMP + 2 H(+) [RHEA:85179]
  7-amido-7-carbaguanine + ATP => 7-iminomethyladenylyl-7-carbaguanine + diphosphate [RHEA:85183]
  7-iminomethyladenylyl-7-carbaguanine => 7-cyano-7-carbaguanine + AMP + H(+) [RHEA:85187]
  Cofactors: Zn(2+)
  Function: Catalyzes the ATP-dependent conversion of 7-carboxy-7-deazaguanine (CDG) to 7-cyano-7-deazaguanine (preQ(0)).
  Evidence for the pathway: by sequence model
